A KEGG ortholog group

## Pathways
- Ribosome (map03010)
- Coronavirus disease - COVID-19 (map05171)

## Diseases
- Diamond-Blackfan anemia (H00237)

## Functional classification
- KEGG Orthology (KO) > Brite Hierarchies > Protein families: genetic information processing > Ribosome
- Ribosome > Ribosomal proteins > Eukaryotes > Small subunit
- Ribosomal proteins [br01610.html] > Ribosomal proteins in prokaryotes and eukaryotes

The ortholog described above: small subunit ribosomal protein S29e
KEGG ortholog K02980
Symbol: RP-S29e, RPS29

## Genes in model organisms
- Homo sapiens (human): RPS29
- Mus musculus (house mouse): Gm20620, Gm6272, Gm44803, Rps29
- Drosophila melanogaster (fruit fly): RpS29
- Caenorhabditis elegans (nematode): rps-29
- Saccharomyces cerevisiae (budding yeast): RPS29B, RPS29A
- Arabidopsis thaliana (thale cress): AT3G43980, AT3G44010, AT4G33865
- Rattus norvegicus (rat): Rps29l5, Rps29-ps21, Rps29-ps18, Rps29-ps15, Rps29-ps17, Rps29-ps16, Rps29-ps19, 120094789, 120097043, Rps29
- Danio rerio (zebrafish): rps29
- Schizosaccharomyces pombe (fission yeast): rps29
- Oryza sativa japonica (Japanese rice): 4350976, 4352308, 9267266

## Cross-references
- COG: COG0199
- GO: 0022627

## References
- Vladimirov SN et al. Characterization of the human small-ribosomal-subunit proteins by N-terminal and internal sequencing, and mass spectrometry. Eur J Biochem 239:144-9 (1996) PMID:8706699
- Chan YL et al. Zinc finger-like motifs in rat ribosomal proteins S27 and S29. Nucleic Acids Res 21:649-55 (1993) PMID:8441676
